Pathway figure: The regulation of mutacin production in S
Paper: An Extracelluar Protease, SepM, Generates Functional Competence-Stimulating Peptide in Streptococcus mutans UA159. Mohammad Shahnoor Hossain, et al. J Bacteriol. 2012 Nov;194(21):5886-5896. PMC3486099, F8

Caption: Model for the regulation of mutacin production in S. mutans UA159. Competence-stimulating peptide (CSP) is translated as a prepro-CSP (i). During secretion through the ABC transporter, NlmTE, the leader peptide, is cleaved to generate the 21-residue-long pro-CSP (iia). A cell surface Lon-like protease, SepM, then cleaves the C-terminal three amino acids of the pro-CSP to generate the functional matured 18-residue CSP (iib). When the 18-residue CSP reaches a certain threshold concentration, it activates the ComDE two-component signal transduction pathway. The activated ComE response regulator further stimulates the expression of mutacin-encoding genes (such as nlmAB or nlmC) by binding to the direct repeats present in the upstream promoter region (iii). Mutacins are also translated as prepeptides and secreted through the same ABC transporter, NlmTE, that also removes the leader sequence.
